Pathway: phospholipid metabolism
Organism: Synechocystis sp. (strain ATCC 27184 / PCC 6803 / Kazusa)

Class: Lipid metabolism

Member: Phosphate acyltransferase, gene plsX (slr1510), UniProt P73950, EC 2.3.1.274
  a fatty acyl-[ACP] + phosphate = an acyl phosphate + holo-[ACP] [RHEA:42292]
  Location: Cytoplasm
  Evidence for the pathway: by sequence model
Member: Glycerol-3-phosphate acyltransferase, gene plsY (sll1973), UniProt P73933, EC 2.3.1.275
  an acyl phosphate + sn-glycerol 3-phosphate = a 1-acyl-sn-glycero-3-phosphate + phosphate [RHEA:34075]
  Location: Cell inner membrane; Multi-pass membrane protein
  Function: Catalyzes the transfer of an acyl group from acyl-phosphate (acyl-PO(4)) to glycerol-3-phosphate (G3P) to form lysophosphatidic acid (LPA). This enzyme utilizes acyl-phosphate as fatty acyl donor, but not acyl-CoA or acyl-ACP.
  Evidence for the pathway: by sequence model
